Organism: Novosphingobium aromaticivorans (strain ATCC 700278 / DSM 12444 / CCUG 56034 / CIP 105152 / NBRC 16084 / F199)

Sub-pathway: pyridoxal 5'-phosphate from pyridoxamine 5'-phosphate
Step 1 of 1: Pyridoxine/pyridoxamine 5'-phosphate oxidase, gene pdxH (Saro_0048), UniProt Q2GCC6, EC 1.4.3.5
  pyridoxamine 5'-phosphate + O2 + H2O = pyridoxal 5'-phosphate + H2O2 + NH4(+) [RHEA:15817]
  pyridoxine 5'-phosphate + O2 = pyridoxal 5'-phosphate + H2O2 [RHEA:15149]
  Cofactors: FMN
  Function: Catalyzes the oxidation of either pyridoxine 5'-phosphate (PNP) or pyridoxamine 5'-phosphate (PMP) into pyridoxal 5'-phosphate (PLP).
  Evidence for the pathway: by sequence model

Sub-pathway: pyridoxal 5'-phosphate from pyridoxine 5'-phosphate
Step 1 of 1: Pyridoxine/pyridoxamine 5'-phosphate oxidase, gene pdxH (Saro_0048), UniProt Q2GCC6, EC 1.4.3.5
  pyridoxamine 5'-phosphate + O2 + H2O = pyridoxal 5'-phosphate + H2O2 + NH4(+) [RHEA:15817]
  pyridoxine 5'-phosphate + O2 = pyridoxal 5'-phosphate + H2O2 [RHEA:15149]
  Cofactors: FMN
  Function: Catalyzes the oxidation of either pyridoxine 5'-phosphate (PNP) or pyridoxamine 5'-phosphate (PMP) into pyridoxal 5'-phosphate (PLP).
  Evidence for the pathway: by sequence model

Pathway: pyridoxal 5'-phosphate salvage (cofactor metabolism) in Novosphingobium aromaticivorans (strain ATCC 700278 / DSM 12444 / CCUG 56034 / CIP 105152 / NBRC 16084 / F199).
